3-oxopalmitoyl-[acyl-carrier protein] (Homo sapiens): relations recorded in Recon X
Pathway Commons derived these pairs by rule from the database's reactions. Any PMIDs belong to those reactions, and may not test the pair.

3-oxopalmitoyl-[acyl-carrier protein] is produced from carboxyacetyl-[acyl-carrier protein] [PMID 4452359, 6137188, 7567999, 7834997, 8962082, 11750882]; myristoyl-[acyl-carrier protein] [PMID 4452359, 6137188, 7567999, 7834997, 8962082, 11750882].
3-oxopalmitoyl-[acyl-carrier protein] is used to produce carboxyacetyl-[acyl-carrier protein] [PMID 4452359, 6137188, 7567999, 7834997, 8962082, 11750882]; myristoyl-[acyl-carrier protein] [PMID 4452359, 6137188, 7567999, 7834997, 8962082, 11750882].
3-oxopalmitoyl-[acyl-carrier protein] reacts with carbon dioxide [PMID 4452359, 6137188, 7567999, 7834997, 8962082, 11750882]; holo-[acyl-carrier protein] [PMID 4452359, 6137188, 7567999, 7834997, 8962082, 11750882].